Curated chemical-gene interactions, Comparative Toxicogenomics Database
Organism: Rattus norvegicus

Interactions in context:
- the compound inhibits the reaction [2,2',4,4'-tetrabromodiphenyl ether results in decreased expression of ATP6 mRNA] (PMID 36269211)
- the compound inhibits the reaction [2,2',4,4'-tetrabromodiphenyl ether results in decreased expression of ATP6 protein] (PMID 36269211)
- the compound inhibits the reaction [2,2',4,4'-tetrabromodiphenyl ether results in increased activity of and results in increased expression of CASP3 protein] (PMID 36269211)
- the compound inhibits the reaction [2,2',4,4'-tetrabromodiphenyl ether results in decreased expression of COX2 mRNA] (PMID 36269211)
- the compound inhibits the reaction [2,2',4,4'-tetrabromodiphenyl ether results in decreased expression of COX2 protein] (PMID 36269211)
- the compound inhibits the reaction [2,2',4,4'-tetrabromodiphenyl ether results in decreased expression of CYTB mRNA] (PMID 36269211)
- the compound inhibits the reaction [2,2',4,4'-tetrabromodiphenyl ether results in decreased expression of CYTB protein] (PMID 36269211)
- the compound affects the reaction [Rotenone affects the expression of EXOG protein] (PMID 33515431)
- the compound inhibits the reaction [Rotenone results in decreased expression of HSF1 protein] (PMID 33515431)
- the compound inhibits the reaction [2,2',4,4'-tetrabromodiphenyl ether results in decreased expression of ND5 mRNA] (PMID 36269211)
- the compound inhibits the reaction [2,2',4,4'-tetrabromodiphenyl ether results in decreased expression of ND5 protein] (PMID 36269211)
- the compound inhibits the reaction [2,2',4,4'-tetrabromodiphenyl ether results in decreased expression of NRF1 mRNA] (PMID 36269211)
- the compound inhibits the reaction [2,2',4,4'-tetrabromodiphenyl ether results in decreased expression of NRF1 protein] (PMID 36269211)
- the compound inhibits the reaction [Rotenone results in decreased expression of POLG protein] (PMID 33515431)
- the compound inhibits the reaction [2,2',4,4'-tetrabromodiphenyl ether results in decreased expression of PPARGC1A mRNA] (PMID 36269211)
- the compound inhibits the reaction [2,2',4,4'-tetrabromodiphenyl ether results in decreased expression of PPARGC1A protein] (PMID 36269211)
- the compound inhibits the reaction [Rotenone results in decreased expression of SSBP1 protein] (PMID 33515431)
- the compound inhibits the reaction [2,2',4,4'-tetrabromodiphenyl ether results in decreased expression of TFAM mRNA] (PMID 36269211)
- the compound inhibits the reaction [2,2',4,4'-tetrabromodiphenyl ether results in decreased expression of TFAM protein] (PMID 36269211)

Effects on cell and tissue processes:
- the compound inhibits the reaction [2,2',4,4'-tetrabromodiphenyl ether results in increased activation of cysteine-type endopeptidase activity involved in apoptotic process], in PC12 Cells (PMID 36269211)
- the compound inhibits the reaction [[2,2',4,4'-tetrabromodiphenyl ether results in decreased mitochondrial ATP synthesis coupled electron transport] which results in decreased abundance of Adenosine Triphosphate], in PC12 Cells, Mitochondria (PMID 36269211)
- the compound inhibits the reaction [2,2',4,4'-tetrabromodiphenyl ether results in increased positive regulation of neuron apoptotic process], in PC12 Cells (PMID 36269211)

Compound: ZLN005 (MeSH C581161)
